Kinetic measurements of one enzymatic reaction
Bacillus pumilus: laccase (EC 1.10.3.2). Source: Bacillus pumilus laccase: a heat stable enzyme with a wide substrate spectrum (PMID 21266052).
  forward direction; cofactor Cu2+; recombinant; pH 6.5, 25 °C; concentration(Acetosyringone) 4e-05 to 0.0025 M, Km(Acetosyringone) 0.03 M
Bacillus subtilis: laccase (EC 1.10.3.2), cotA (P07788). Source: Methyl syringate: an efficient phenolic mediator for bacterial and fungal laccases (PMID 22995168).
  forward direction; cofactor Cu2+; rate law Michaelis-Menten; recombinant; pH 8, 37 °C; Vmax 3.333e-05 ± 1.667e-06 mol s^-1 g^-1, kcat/Km(Acetosyringone) 400 M^-1 s^-1, Km(Acetosyringone) 0.005 ± 0.0008 M, concentration(Acetosyringone) 0.0001 to 0.01 M, kcat 2 ± 0.1 s^-1
Trametes versicolor: laccase (EC 1.10.3.2), LCC2 (Q12718). Source: Methyl syringate: an efficient phenolic mediator for bacterial and fungal laccases (PMID 22995168).
  forward direction; cofactor Cu2+; rate law Michaelis-Menten; pH 4, 37 °C; kcat 50 ± 2.2 s^-1, kcat/Km(Acetosyringone) 6.8e+04 M^-1 s^-1, Vmax 0.0007667 ± 2.333e-05 mol s^-1 g^-1, concentration(Acetosyringone) 0.0001 to 0.01 M, Km(Acetosyringone) 0.0007 ± 0.0001 M

Reaction: O2 + Acetosyringone <-> 2 H2O + Oxidized donor (SABIO-RK)